Plant Extracts
Channa punctata, Comparative Toxicogenomics Database, MeSH D010936

Interactions in context:
- Plant Extracts affects the reaction [Arsenic Trioxide results in increased activity of CAT protein] (PMID 28573351)
- Plant Extracts affects the reaction [Arsenic Trioxide results in increased activity of GSR protein] (PMID 28573351)

Effects on cell and tissue processes:
- Plant Extracts affects the reaction [Arsenic Trioxide results in increased cell projection assembly], in Erythrocytes (PMID 28573351)
- Plant Extracts affects the reaction [Arsenic Trioxide results in increased glutathione metabolic process], in Liver (PMID 28573351)
- Plant Extracts affects the reaction [[Arsenic Trioxide results in increased glutathione metabolic process] which results in decreased abundance of Glutathione], in Liver (PMID 28573351)
- Plant Extracts affects the reaction [Arsenic Trioxide results in increased lipid oxidation], in Liver (PMID 28573351)
- Plant Extracts affects the reaction [[Arsenic Trioxide results in increased lipid oxidation] which results in increased abundance of Malondialdehyde], in Liver (PMID 28573351)
- Plant Extracts affects the reaction [Arsenic Trioxide results in decreased nuclear membrane organization], in Erythrocytes (PMID 28573351)
- Plant Extracts affects the reaction [Arsenic Trioxide results in increased positive regulation of glutathione peroxidase activity], in Liver (PMID 28573351)
- Plant Extracts affects the reaction [Arsenic Trioxide results in increased positive regulation of hydrogen peroxide biosynthetic process], in Liver (PMID 28573351)
- Plant Extracts affects the reaction [Arsenic Trioxide results in increased positive regulation of superoxide dismutase activity], in Liver (PMID 28573351)
